OptFlux repository model iNL895: Reactions with no subsystem (part 6 of 6)
Organism: Yarrowia lipolytica
1296 reactions and 631 genes.

1017. phosphatidylinositol phosphate phosphatase
   1-phosphatidyl-1D-myo-inositol 3,5-bisphosphate + H2O <=> 1-phosphatidyl-1D-myo-inositol 3-phosphate + 2 H+ + phosphate  (mitochondrion)
   Genes: YALI0D05995g

1018. phosphatidylinositol phosphate phosphatase
   1-phosphatidyl-1D-myo-inositol 3,5-bisphosphate + H2O <=> 1-phosphatidyl-1D-myo-inositol 3-phosphate + 2 H+ + phosphate  (endoplasmic reticulum)
   Genes: YALI0D05995g

1019. phosphatidylserine decarboxylase
   phosphatidyl-L-serine => CO2 + phosphatidylethanolamine  (Golgi)
   Genes: YALI0D03480g

1020. phosphatidylserine decarboxylase
   phosphatidyl-L-serine => CO2 + phosphatidylethanolamine  (vacuole)
   Genes: YALI0D03480g

1021. phosphoglycerate mutase
   2-phospho-D-glyceric acid <=> 3-phosphoglycerate  (cytoplasm)
   Genes: YALI0B02728g

1022. phosphoglycerate dehydrogenase
   3-phosphoglycerate + NAD => 3-phospho-hydroxypyruvate + H+ + NADH  (cytoplasm)
   Genes: YALI0F09966g

1023. PI3P formation by Vps34
   ATP + phosphatidylinositol => 1-phosphatidyl-1D-myo-inositol 3-phosphate + ADP  (vacuole)
   Genes: YALI0F09559g

1024. 1-phosphatidylinositol-3-phosphate 5-kinase
   1-phosphatidyl-1D-myo-inositol 3-phosphate + ATP + H+ <=> 1-phosphatidyl-1D-myo-inositol 3,5-bisphosphate + ADP  (vacuole)
   Genes: YALI0E29161g

1025. phosphatidylinositol 3,5-bisphosphate phosphatase
   1-phosphatidyl-1D-myo-inositol 3,5-bisphosphate + H2O <=> 1-phosphatidyl-1D-myo-inositol 3-phosphate + 2 H+ + phosphate  (vacuole)
   Genes: YALI0E33099g

1026. PI4,5P2 binding by YIL105C
   1D-myo-inositol 4,5-bisphosphate + SLM1 <=> 1D-myo-inositol 4,5-bisphosphate:SLM1  (cytoplasm)
   Genes: YALI0D08536g
   Evidence: PMID 15689497

1027. PI4,5P2 binding by YNL047C
   1D-myo-inositol 4,5-bisphosphate + SLM2 <=> 1D-myo-inositol 4,5-bisphosphate:SLM2  (cytoplasm)
   Genes: YALI0D08536g
   Evidence: PMID 15689497

1028. polyphosphatidylinositol phosphatase
   1-phosphatidyl-1D-myo-inositol 3,5-bisphosphate + H2O => 1-phosphatidyl-1D-myo-inositol 3-phosphate + 2 H+ + phosphate  (cytoplasm)
   Genes: YALI0D06413g

1029. porphobilinogen synthase
   2 5-aminolevulinate => H+ + porphobilinogen + 2 H2O  (cytoplasm)
   Genes: YALI0F20790g

1030. hydroxymethylbilane synthase
   4 porphobilinogen + H2O => 4 ammonium + preuroporphyrinogen  (cytoplasm)
   Genes: YALI0F26609g

1031. uroporphyrinogen-III synthase
   preuroporphyrinogen => uroporphyrinogen III + H2O  (cytoplasm)
   Genes: YALI0F09449g

1032. uroporphyrinogen decarboxylase (uroporphyrinogen III)
   4 H+ + uroporphyrinogen III => 4 CO2 + coproporphyrinogen III  (cytoplasm)
   Genes: YALI0C01716g

1033. coproporphyrinogen oxidase (O2 required)
   coproporphyrinogen III + 2 H+ + oxygen => 2 CO2 + protoporphyrinogen + 2 H2O  (cytoplasm)
   Genes: YALI0E29975g

1034. proline oxidase (NAD)
   L-proline + NAD => 1-pyrroline-5-carboxylate + 2 H+ + NADH  (mitochondrion)
   Genes: YALI0B09625g

1035. protoporphyrinogen oxidase
   3 oxygen + 2 protoporphyrinogen => 2 protoporphyrin + 6 H2O  (mitochondrion)
   Genes: YALI0D23331g

1036. ferrochelatase
   iron(2+) + protoporphyrin => ferroheme b + 2 H+  (mitochondrion)
   Genes: YALI0F19470g

1037. Heme O synthase
   2-trans,6-trans-farnesyl diphosphate + ferroheme b + H2O => pyrophosphate + heme o  (mitochondrion)
   Genes: YALI0F23727g

1038. Heme O monooxygenase
   heme o + NADH + oxygen => heme a + NAD + H2O  (mitochondrion)
   Genes: YALI0B14839g and YALI0F24651g and YALI0B02222g

1039. purine-nucleoside phosphorylase (adenosine)
   adenosine + phosphate <=> adenine + alpha-D-ribose 1-phosphate  (mitochondrion)
   Genes: YALI0F30129g

1040. purine-nucleoside phosphorylase (Guanosine)
   guanosine + phosphate <=> alpha-D-ribose 1-phosphate + guanine  (mitochondrion)
   Genes: YALI0F30129g

1041. pyridoxine kinase
   ATP + pyridoxine => ADP + H+ + pyridoxine 5'-phosphate  (cytoplasm)
   Evidence: PMID 18846089

1042. pyridoxine 5'-phosphate oxidase
   oxygen + pyridoxine 5'-phosphate <=> hydrogen peroxide + pyridoxal 5'-phosphate  (cytoplasm)
   Genes: YALI0D14322g

1043. pyridoxine oxidase
   oxygen + pyridoxine <=> hydrogen peroxide + pyridoxal  (cytoplasm)
   Genes: YALI0D14322g

1044. pyridoxal kinase
   ATP + pyridoxal => ADP + H+ + pyridoxal 5'-phosphate  (cytoplasm)
   Evidence: PMID 18846089

1045. pyridoxal oxidase
   ammonium + 0.5 oxygen + pyridoxal + 2 H2O <=> 2 hydrogen peroxide + pyridoxamine  (cytoplasm)
   Genes: YALI0D14322g

1046. pyridoxamine kinase
   ATP + pyridoxamine => ADP + H+ + pyridoxamine 5'-phosphate  (cytoplasm)
   Evidence: PMID 18846089

1047. hypothetical enyme
   pyridoxamine 5'-phosphate + H2O => phosphate + pyridoxamine  (cytoplasm)
   Evidence: PMID 18846089

1048. pyridoxamine 5'-phosphate oxidase
   oxygen + pyridoxamine 5'-phosphate + H2O => ammonium + hydrogen peroxide + pyridoxal 5'-phosphate  (cytoplasm)
   Genes: YALI0D14322g

1049. riboflavin kinase
   ATP + riboflavin => ADP + FMN + H+  (mitochondrion)
   Genes: YALI0B01826g

1050. FMN adenylyltransferase
   ATP + FMN + H+ => pyrophosphate + FAD  (mitochondrion)
   Evidence: PMID 18846089

1051. ribosylnicotinamide kinase
   ATP + N-ribosylnicotinamide => ADP + H+ + NMN  (cytoplasm)
   Genes: YALI0B14729g

1052. nicotinamide-nucleotide adenylyltransferase
   ATP + H+ + NMN => pyrophosphate + NAD  (cytoplasm)
   Genes: YALI0E25652g

1053. S-adenosyl-L-methionine:3-hexaprenyl-4,5-dihydroxylate O-methyltransferase
   3-hexaprenyl-4,5-dihydroxybenzoic acid + S-adenosyl-L-methionine => 3-hexaprenyl-4-hydroxy-5-methoxybenzoic acid + H+ + S-adenosyl-L-homocysteine  (mitochondrion)
   Genes: YALI0F27247g and YALI0B15664g and YALI0A09042g and YALI0F27313g and YALI0C18205g and YALI0B15884g and YALI0E15224g

1054. 3-hexaprenyl-4-hydroxy-5-methoxybenzoate decarboxylase
   3-hexaprenyl-4-hydroxy-5-methoxybenzoic acid + H+ => 2-hexaprenyl-6-methoxyphenol + CO2  (mitochondrion)
   Evidence: PMID 15792955

1055. 2-hexaprenyl-6-methoxyphenol monooxygenase
   2-hexaprenyl-6-methoxyphenol + oxygen => 2-hexaprenyl-6-methoxy-1,4-benzoquinone + H2O  (mitochondrion)
   Genes: YALI0F27247g and YALI0B15664g and YALI0A09042g and YALI0F27313g and YALI0C18205g and YALI0B15884g and YALI0E15224g

1056. 2-hexaprenyl-6-methoxy-1,4-benzoquinone methyltransferase
   2-hexaprenyl-6-methoxy-1,4-benzoquinone + S-adenosyl-L-methionine => 2-hexaprenyl-6-methoxy-3-methyl-1,4-benzoquinone + H+ + S-adenosyl-L-homocysteine  (mitochondrion)
   Genes: YALI0F27247g and YALI0B15664g and YALI0A09042g and YALI0F27313g and YALI0C18205g and YALI0B15884g and YALI0E15224g

1057. quinone oxidoreductase
   2-hexaprenyl-6-methoxy-3-methyl-1,4-benzoquinone + H+ + NADH + oxygen => 2-hexaprenyl-5-hydroxy-6-methoxy-3-methyl-1,4-benzoquinone + NAD + H2O  (mitochondrion)
   Genes: YALI0F27247g and YALI0B15664g and YALI0A09042g and YALI0F27313g and YALI0C18205g and YALI0B15884g and YALI0E15224g

1058. hexaprenyldihydroxybenzoate methyltransferase
   2-hexaprenyl-5-hydroxy-6-methoxy-3-methyl-1,4-benzoquinone + H+ + S-adenosyl-L-methionine => S-adenosyl-L-homocysteine + ubiquinol-6  (mitochondrion)
   Genes: YALI0F27247g and YALI0B15664g and YALI0A09042g and YALI0F27313g and YALI0C18205g and YALI0B15884g and YALI0E15224g

1059. squalene epoxidase (NAD)
   H+ + NADH + oxygen + squalene => (S)-2,3-epoxysqualene + NAD + H2O  (endoplasmic reticulum)
   Genes: YALI0E15730g and (YALI0D11330g or YALI0D04983g) and YALI0D12122g

1060. squalene epoxidase (NADP)
   H+ + NADPH + oxygen + squalene => (S)-2,3-epoxysqualene + NADP(+) + H2O  (endoplasmic reticulum)
   Genes: YALI0E15730g and YALI0D04422g

1061. succinate dehydrogenase (ubiquinone-6)
   FADH2 + ubiquinone-6 <=> FAD + ubiquinol-6  (mitochondrion)
   Genes: YALI0A14784g and YALI0D11374g and YALI0E29667g and YALI0D23397g

1062. sucrose hydrolyzing enxyme
   sucrose + H2O => D-fructose + D-glucose  (extracellular)
   Genes: YALI0E26719g

1063. sulfate adenylyltransferase
   ATP + H+ + sulphate => 5'-adenylyl sulfate + pyrophosphate  (cytoplasm)
   Genes: YALI0B08184g

1064. adenylyl-sulfate kinase
   5'-adenylyl sulfate + ATP => 3'-phospho-5'-adenylyl sulfate + ADP + H+  (cytoplasm)
   Genes: YALI0E00418g

1065. sulfate adenylyltransferase (ADP)
   ADP + H+ + sulphate <=> 5'-adenylyl sulfate + phosphate  (cytoplasm)
   Genes: YALI0F30349g

1066. thiamin diphosphatase
   thiamine(1+) diphosphate(1-) + 2 H2O => H+ + 2 phosphate + thiamine(1+)  (extracellular)
   Genes: YALI0C06930g

1067. thiamin phosphatase
   thiamine(1+) monophosphate + H2O => phosphate + thiamine(1+)  (extracellular)
   Genes: YALI0C06930g

1068. thioredoxin
   hydrogen peroxide + TRX1 => 2 H2O + YLR043C disulphide  (nucleus)
   Genes: YALI0F01496g and YALI0E19448g

1069. ribonucleotide reductase
   ADP + TRX1 <=> dADP + H2O + YLR043C disulphide  (nucleus)
   Genes: (YALI0F31735g or YALI0B03630g) and YALI0F01496g

1070. ribonucleotide reductase
   CDP + TRX1 <=> dCDP + H2O + YLR043C disulphide  (nucleus)
   Genes: (YALI0F31735g or YALI0B03630g) and YALI0F01496g

1071. ribonucleotide reductase
   GDP + TRX1 <=> dGDP + H2O + YLR043C disulphide  (nucleus)
   Genes: (YALI0F31735g or YALI0B03630g) and YALI0F01496g

1072. ribonucleotide reductase
   TDP + TRX1 <=> dTDP + H2O + YLR043C disulphide  (nucleus)
   Genes: (YALI0F31735g or YALI0B03630g) and YALI0F01496g

1073. threonyl-tRNA synthetase
   ATP + L-threonine + tRNA(Thr), mitchondrial => AMP + pyrophosphate + Thr-tRNA(Thr)  (mitochondrion)
   Genes: YALI0A09427g

1074. protein production
   Thr-tRNA(Thr) => protein  (mitochondrion)

1075. trans-pentaprenyltranstransferase
   isopentenyl diphosphate + pentaprenyl diphosphate => pyrophosphate + hexaprenyl diphosphate  (mitochondrion)
   Genes: YALI0C18755g

1076. tryptophanyl-tRNA synthetase
   ATP + L-tryptophan + tRNA(Trp), mitchondrial => AMP + pyrophosphate + Trp-tRNA(Trp)  (mitochondrion)
   Genes: YALI0C18425g

1077. protein production
   Trp-tRNA(Trp) => protein  (mitochondrion)

1078. type II phosphatidylinositol 4-kinase
   1-phosphatidyl-1D-myo-inositol + ATP + H+ <=> 1-phosphatidyl-1D-myo-inositol 4-phosphate + ADP  (vacuole)
   Genes: YALI0A02453g

1079. type II phosphatidylinositol 4-kinase
   ATP + phosphatidylinositol <=> 1-phosphatidyl-1D-myo-inositol 4-phosphate + ADP  (vacuole)
   Genes: YALI0A02453g

1080. UMP kinase
   ATP + UMP <=> ADP + UDP  (nucleus)
   Genes: YALI0F09339g

1081. uridylate kinase (dUMP)
   ATP + dUMP <=> ADP + dUDP  (nucleus)
   Genes: YALI0F09339g

1082. valyl-tRNA synthetase
   ATP + L-valine + tRNA(Val), mitchondrial => AMP + pyrophosphate + Val-tRNA(Val)  (mitochondrion)
   Genes: YALI0F20218g

1083. protein production
   Val-tRNA(Val) => protein  (mitochondrion)

1084. water auto-dissociation
   H+ + hydroxide <=> H2O  (cytoplasm)

1085. water auto-dissociation
   H+ + hydroxide <=> H2O  (mitochondrion)

1086. xylose reductase
   D-xylose + H+ + NADPH => NADP(+) + xylitol  (cytoplasm)
   Genes: YALI0D07634g

1087. xylitol dehydrogenase (D-xyulose-forming)
   NAD + xylitol => D-xylulose + H+ + NADH  (cytoplasm)
   Genes: YALI0A16379g

1088. xylulokinase
   ATP + D-xylulose => ADP + D-xylulose 5-phosphate + H+  (cytoplasm)
   Genes: YALI0F10923g

1089. isa acyl-CoA
   (S)-3-hydroxydecanoyl-CoA => acyl-CoA  (endoplasmic reticulum)

1090. isa acyl-CoA
   (S)-3-hydroxylauroyl-CoA => acyl-CoA  (endoplasmic reticulum)

1091. isa acyl-CoA
   3-oxodecanoyl-CoA => acyl-CoA  (endoplasmic reticulum)

1092. isa acyl-CoA
   3-oxolauroyl-CoA => acyl-CoA  (endoplasmic reticulum)

1093. isa acyl-CoA
   3-oxohexacosanoyl-CoA => acyl-CoA  (endoplasmic reticulum)

1094. isa acyl-CoA
   3-oxopalmitoyl-CoA => acyl-CoA  (endoplasmic reticulum)

1095. isa acyl-CoA
   3-oxooctadecanoyl-CoA => acyl-CoA  (endoplasmic reticulum)

1096. isa acyl-CoA
   3-oxotetradecanoyl-CoA => acyl-CoA  (endoplasmic reticulum)

1097. isa acyl-CoA
   4-hydroxybenzoyl-CoA => acyl-CoA  (endoplasmic reticulum)

1098. isa acyl-CoA
   acetoacetyl-CoA => acyl-CoA  (endoplasmic reticulum)

1099. isa acyl-CoA
   acetyl-CoA => acyl-CoA  (endoplasmic reticulum)

1100. isa acyl-CoA
   decanoyl-CoA => acyl-CoA  (endoplasmic reticulum)

1101. isa acyl-CoA
   3'-dephospho-CoA => acyl-CoA  (endoplasmic reticulum)

1102. isa acyl-CoA
   lauroyl-CoA => acyl-CoA  (endoplasmic reticulum)

1103. isa acyl-CoA
   hexacosanoyl-CoA => acyl-CoA  (endoplasmic reticulum)

1104. isa acyl-CoA
   3-hydroxy-3-methylglutaryl-CoA => acyl-CoA  (endoplasmic reticulum)

1105. isa acyl-CoA
   itaconyl-CoA => acyl-CoA  (endoplasmic reticulum)

1106. isa acyl-CoA
   malonyl-CoA => acyl-CoA  (endoplasmic reticulum)

1107. isa acyl-CoA
   oleoyl-CoA => acyl-CoA  (endoplasmic reticulum)

1108. isa acyl-CoA
   octanoyl-CoA => acyl-CoA  (endoplasmic reticulum)

1109. isa acyl-CoA
   4-coumaroyl-CoA => acyl-CoA  (endoplasmic reticulum)

1110. isa acyl-CoA
   palmitoyl-CoA => acyl-CoA  (endoplasmic reticulum)

1111. isa acyl-CoA
   pimeloyl-CoA => acyl-CoA  (endoplasmic reticulum)

1112. isa acyl-CoA
   propionyl-CoA => acyl-CoA  (endoplasmic reticulum)

1113. isa acyl-CoA
   stearoyl-CoA => acyl-CoA  (endoplasmic reticulum)

1114. isa acyl-CoA
   succinyl-CoA => acyl-CoA  (endoplasmic reticulum)

1115. isa acyl-CoA
   tetracosanoyl-CoA => acyl-CoA  (endoplasmic reticulum)

1116. isa acyl-CoA
   myristoyl-CoA => acyl-CoA  (endoplasmic reticulum)

1117. isa acyl-CoA
   trans-dec-2-enoyl-CoA => acyl-CoA  (endoplasmic reticulum)

1118. isa acyl-CoA
   trans-dodec-2-enoyl-CoA => acyl-CoA  (endoplasmic reticulum)

1119. isa acyl-CoA
   trans-hexacos-2-enoyl-CoA => acyl-CoA  (endoplasmic reticulum)

1120. isa acyl-CoA
   hexadec-2-enoyl-CoA => acyl-CoA  (endoplasmic reticulum)

1121. isa acyl-CoA
   trans-octadec-2-enoyl-CoA => acyl-CoA  (endoplasmic reticulum)

1122. isa acyl-CoA
   trans-tetradec-2-enoyl-CoA => acyl-CoA  (endoplasmic reticulum)

1123. isa acyl-CoA
   (S)-3-hydroxydecanoyl-CoA => acyl-CoA  (lipid particle)

1124. glycerol-3-phosphate/dihydroxyacetone phosphate acyltransferase
   acyl-CoA + dihydroxyacetone phosphate <=> acylglycerone phosphates + CoA  (lipid particle)
   Genes: YALI0C00209g

1125. isa acyl-CoA
   (S)-3-hydroxylauroyl-CoA => acyl-CoA  (lipid particle)

1126. isa acyl-CoA
   (S)-3-hydroxyhexacosanoyl-CoA => acyl-CoA  (lipid particle)

1127. isa acyl-CoA
   (S)-3-hydroxypalmitoyl-CoA => acyl-CoA  (lipid particle)

1128. isa acyl-CoA
   3-hydroxyoctadecanoyl-CoA => acyl-CoA  (lipid particle)

1129. isa acyl-CoA
   (S)-3-hydroxytetradecanoyl-CoA => acyl-CoA  (lipid particle)

1130. isa acyl-CoA
   3-oxodecanoyl-CoA => acyl-CoA  (lipid particle)

1131. isa acyl-CoA
   3-oxolauroyl-CoA => acyl-CoA  (lipid particle)

1132. isa acyl-CoA
   3-oxohexacosanoyl-CoA => acyl-CoA  (lipid particle)

1133. isa acyl-CoA
   3-oxopalmitoyl-CoA => acyl-CoA  (lipid particle)

1134. isa acyl-CoA
   3-oxooctadecanoyl-CoA => acyl-CoA  (lipid particle)

1135. isa acyl-CoA
   3-oxotetradecanoyl-CoA => acyl-CoA  (lipid particle)

1136. isa acyl-CoA
   4-hydroxybenzoyl-CoA => acyl-CoA  (lipid particle)

1137. isa acyl-CoA
   acetoacetyl-CoA => acyl-CoA  (lipid particle)

1138. isa acyl-CoA
   acetyl-CoA => acyl-CoA  (lipid particle)

1139. isa acyl-CoA
   decanoyl-CoA => acyl-CoA  (lipid particle)

1140. isa acyl-CoA
   3'-dephospho-CoA => acyl-CoA  (lipid particle)

1141. isa acyl-CoA
   lauroyl-CoA => acyl-CoA  (lipid particle)

1142. isa acyl-CoA
   hexacosanoyl-CoA => acyl-CoA  (lipid particle)

1143. isa acyl-CoA
   3-hydroxy-3-methylglutaryl-CoA => acyl-CoA  (lipid particle)

1144. isa acyl-CoA
   itaconyl-CoA => acyl-CoA  (lipid particle)

1145. isa acyl-CoA
   malonyl-CoA => acyl-CoA  (lipid particle)

1146. isa acyl-CoA
   oleoyl-CoA => acyl-CoA  (lipid particle)

1147. isa acyl-CoA
   octanoyl-CoA => acyl-CoA  (lipid particle)

1148. isa acyl-CoA
   4-coumaroyl-CoA => acyl-CoA  (lipid particle)

1149. isa acyl-CoA
   palmitoyl-CoA => acyl-CoA  (lipid particle)

1150. isa acyl-CoA
   pimeloyl-CoA => acyl-CoA  (lipid particle)

1151. isa acyl-CoA
   propionyl-CoA => acyl-CoA  (lipid particle)

1152. isa acyl-CoA
   stearoyl-CoA => acyl-CoA  (lipid particle)

1153. isa acyl-CoA
   succinyl-CoA => acyl-CoA  (lipid particle)

1154. isa acyl-CoA
   tetracosanoyl-CoA => acyl-CoA  (lipid particle)

1155. isa acyl-CoA
   myristoyl-CoA => acyl-CoA  (lipid particle)

1156. isa acyl-CoA
   trans-dec-2-enoyl-CoA => acyl-CoA  (lipid particle)

1157. isa acyl-CoA
   trans-dodec-2-enoyl-CoA => acyl-CoA  (lipid particle)

1158. isa acyl-CoA
   trans-hexacos-2-enoyl-CoA => acyl-CoA  (lipid particle)

1159. isa acyl-CoA
   hexadec-2-enoyl-CoA => acyl-CoA  (lipid particle)

1160. isa acyl-CoA
   trans-octadec-2-enoyl-CoA => acyl-CoA  (lipid particle)

1161. isa acyl-CoA
   trans-tetradec-2-enoyl-CoA => acyl-CoA  (lipid particle)

1162. isa acyl-CoA
   palmitoleoyl-CoA => acyl-CoA  (endoplasmic reticulum)

1163. isa acyl-CoA
   oleoyl-CoA => acyl-CoA  (endoplasmic reticulum)

1164. isa fatty acid
   8-amino-7-oxononanoate => fatty acid  (mitochondrion)

1165. isa fatty acid
   gamma-amino-gamma-cyanobutanoic acid => fatty acid  (mitochondrion)

1166. isa fatty acid
   decanoate => fatty acid  (mitochondrion)

1167. isa fatty acid
   laurate => fatty acid  (mitochondrion)

1168. isa fatty acid
   palmitate => fatty acid  (mitochondrion)

1169. isa fatty acid
   palmitoleate => fatty acid  (mitochondrion)

1170. isa fatty acid
   hexadecanal => fatty acid  (mitochondrion)

1171. isa fatty acid
   linoleic acid => fatty acid  (mitochondrion)

1172. isa fatty acid
   octanoate => fatty acid  (mitochondrion)

1173. isa fatty acid
   lignoceric acid => fatty acid  (mitochondrion)

1174. isa fatty acid
   myristate => fatty acid  (mitochondrion)

1175. isa fatty acid
   myristoleate => fatty acid  (mitochondrion)

1176. isa fatty acid
   (S)-3-methyl-2-oxopentanoate => fatty acid  (lipid particle)

1177. steryl ester hydrolase
   ergosterol + fatty acid <=> ergosterol ester + H2O  (lipid particle)
   Genes: YALI0E32035g or YALI0E00528g

1178. steryl ester hydrolase
   fatty acid + fecosterol <=> fecosterol ester + H2O  (lipid particle)
   Genes: YALI0E32035g or YALI0E00528g

1179. steryl ester hydrolase
   fatty acid + zymosterol <=> H2O + zymosterol ester  (lipid particle)
   Genes: YALI0E32035g or YALI0E00528g

1180. isa fatty acid
   gamma-aminobutyrate => fatty acid  (lipid particle)

1181. isa fatty acid
   8-amino-7-oxononanoate => fatty acid  (lipid particle)

1182. isa fatty acid
   gamma-amino-gamma-cyanobutanoic acid => fatty acid  (lipid particle)

1183. isa fatty acid
   decanoate => fatty acid  (lipid particle)

1184. isa fatty acid
   laurate => fatty acid  (lipid particle)

1185. isa fatty acid
   palmitate => fatty acid  (lipid particle)

1186. isa fatty acid
   palmitoleate => fatty acid  (lipid particle)

1187. isa fatty acid
   hexadecanal => fatty acid  (lipid particle)

1188. isa fatty acid
   linoleic acid => fatty acid  (lipid particle)

1189. isa fatty acid
   octanoate => fatty acid  (lipid particle)

1190. isa fatty acid
   lignoceric acid => fatty acid  (lipid particle)

1191. isa fatty acid
   myristate => fatty acid  (lipid particle)

1192. isa fatty acid
   myristoleate => fatty acid  (lipid particle)

1193. isa fatty acid
   (S)-3-methyl-2-oxopentanoate => fatty acid  (cell envelope)

1194. isa fatty acid
   gamma-aminobutyrate => fatty acid  (cell envelope)

1195. isa fatty acid
   8-amino-7-oxononanoate => fatty acid  (cell envelope)

1196. isa fatty acid
   gamma-amino-gamma-cyanobutanoic acid => fatty acid  (cell envelope)

1197. isa fatty acid
   decanoate => fatty acid  (cell envelope)

1198. isa fatty acid
   laurate => fatty acid  (cell envelope)

1199. isa fatty acid
   palmitate => fatty acid  (cell envelope)

1200. isa fatty acid
   palmitoleate => fatty acid  (cell envelope)

1201. isa fatty acid
   hexadecanal => fatty acid  (cell envelope)

1202. isa fatty acid
   linoleic acid => fatty acid  (cell envelope)

1203. isa fatty acid
   octanoate => fatty acid  (cell envelope)

1204. isa fatty acid
   lignoceric acid => fatty acid  (cell envelope)

1205. isa fatty acid
   myristate => fatty acid  (cell envelope)

1206. isa fatty acid
   myristoleate => fatty acid  (cell envelope)

1207. isa fatty acid
   (S)-3-methyl-2-oxopentanoate => fatty acid  (extracellular)

1208. phospholipase B
   fatty acid + H+ + sn-glycero-3-phosphocholine <=> 1-acylglycerophosphocholine + H2O  (extracellular)
   Genes: YALI0F19228g or YALI0F14113g or YALI0E16060g or YALI0D08206g or YALI0B01771g

1209. isa fatty acid
   gamma-aminobutyrate => fatty acid  (extracellular)

1210. isa fatty acid
   8-amino-7-oxononanoate => fatty acid  (extracellular)

1211. isa fatty acid
   gamma-amino-gamma-cyanobutanoic acid => fatty acid  (extracellular)

1212. isa fatty acid
   decanoate => fatty acid  (extracellular)

1213. isa fatty acid
   laurate => fatty acid  (extracellular)

1214. isa fatty acid
   palmitate => fatty acid  (extracellular)

1215. isa fatty acid
   palmitoleate => fatty acid  (extracellular)

1216. isa fatty acid
   hexadecanal => fatty acid  (extracellular)

1217. isa fatty acid
   linoleic acid => fatty acid  (extracellular)

1218. isa fatty acid
   octanoate => fatty acid  (extracellular)

1219. isa fatty acid
   lignoceric acid => fatty acid  (extracellular)

1220. isa fatty acid
   myristate => fatty acid  (extracellular)

1221. isa fatty acid
   myristoleate => fatty acid  (extracellular)

1222. isa fatty acid
   (S)-3-methyl-2-oxopentanoate => fatty acid  (endoplasmic reticulum)

1223. isa fatty acid
   gamma-aminobutyrate => fatty acid  (endoplasmic reticulum)

1224. isa fatty acid
   8-amino-7-oxononanoate => fatty acid  (endoplasmic reticulum)

1225. isa fatty acid
   gamma-amino-gamma-cyanobutanoic acid => fatty acid  (endoplasmic reticulum)

1226. isa fatty acid
   decanoate => fatty acid  (endoplasmic reticulum)

1227. isa fatty acid
   laurate => fatty acid  (endoplasmic reticulum)

1228. isa fatty acid
   palmitate => fatty acid  (endoplasmic reticulum)

1229. isa fatty acid
   palmitoleate => fatty acid  (endoplasmic reticulum)

1230. isa fatty acid
   linoleic acid => fatty acid  (endoplasmic reticulum)

1231. isa fatty acid
   octanoate => fatty acid  (endoplasmic reticulum)

1232. isa fatty acid
   myristate => fatty acid  (endoplasmic reticulum)

1233. isa fatty acid
   myristoleate => fatty acid  (endoplasmic reticulum)

1234. isa fatty acid
   cerotic acid => fatty acid  (lipid particle)

1235. serine palmitotransferase
   L-serine + palmitoyl-CoA <=> 3-ketosphinganine + CO2 + CoA  (endoplasmic reticulum)
   Genes: YALI0C03179g and YALI0F15345g

1236. IPC synthase
   1D-myo-inositol 1-phosphate + ceramide-2' (C24) <=> inositol-P-ceramide B' (C24)  (Golgi)
   Genes: YALI0E16434g

1237. MIPC synthase
   GDP-alpha-D-mannose + inositol-P-ceramide B' (C24) <=> mannosylinositol phosphorylceramide B' (C24)  (Golgi)
   Genes: YALIUNK4

1238. inositolphosphotransferase
   1D-myo-inositol 1-phosphate + mannosylinositol phosphorylceramide B' (C24) <=> inositol phosphomannosylinositol phosphoceramide B' (C24)  (Golgi)
   Genes: YALIUNK3

1239. isa M(IP)2C
   inositol phosphomannosylinositol phosphoceramide B' (C24) => inositol phosphomannosylinositol phosphoceramide  (Golgi)

1240. IPC synthase
   1D-myo-inositol 1-phosphate + ceramide-2' (C26) <=> inositol-P-ceramide B' (C26)  (Golgi)
   Genes: YALI0E16434g

1241. IPC synthase
   1D-myo-inositol 1-phosphate + ceramide-3 (C24) <=> inositol-P-ceramide C (C24)  (Golgi)
   Genes: YALI0E16434g

1242. IPC synthase
   1D-myo-inositol 1-phosphate + ceramide-3 (C26) <=> inositol-P-ceramide C (C26)  (Golgi)
   Genes: YALI0E16434g

1243. IPC synthase
   1D-myo-inositol 1-phosphate + ceramide-1 (C24) <=> inositol-P-ceramide A (C24)  (Golgi)
   Genes: YALI0E16434g

1244. IPC synthase
   1D-myo-inositol 1-phosphate + ceramide-1 (C26) <=> inositol-P-ceramide A (C26)  (Golgi)
   Genes: YALI0E16434g

1245. IPC synthase
   1D-myo-inositol 1-phosphate + ceramide-2 (C24) <=> inositol-P-ceramide B (C24)  (Golgi)
   Genes: YALI0E16434g

1246. IPC synthase
   1D-myo-inositol 1-phosphate + ceramide-2 (C26) <=> inositol-P-ceramide B (C26)  (Golgi)
   Genes: YALI0E16434g

1247. IPC synthase
   1D-myo-inositol 1-phosphate + ceramide-4 (C24) <=> inositol-P-ceramide D (C24)  (Golgi)
   Genes: YALI0E16434g

1248. IPC synthase
   1D-myo-inositol 1-phosphate + ceramide-4 (C26) <=> inositol-P-ceramide D (C26)  (Golgi)
   Genes: YALI0E16434g

1249. isa M(IP)2C
   inositol phosphomannosylinositol phosphoceramide A (C24) => inositol phosphomannosylinositol phosphoceramide  (Golgi)

1250. isa M(IP)2C
   inositol phosphomannosylinositol phosphoceramide A (C26) => inositol phosphomannosylinositol phosphoceramide  (Golgi)

1251. isa M(IP)2C
   inositol phosphomannosylinositol phosphoceramide B' (C26) => inositol phosphomannosylinositol phosphoceramide  (Golgi)

1252. isa M(IP)2C
   inositol phosphomannosylinositol phosphoceramide B (C24) => inositol phosphomannosylinositol phosphoceramide  (Golgi)

1253. isa M(IP)2C
   inositol phosphomannosylinositol phosphoceramide B (C26) => inositol phosphomannosylinositol phosphoceramide  (Golgi)

1254. isa M(IP)2C
   inositol phosphomannosylinositol phosphoceramide C (C24) => inositol phosphomannosylinositol phosphoceramide  (Golgi)

1255. isa M(IP)2C
   inositol phosphomannosylinositol phosphoceramide C (C26) => inositol phosphomannosylinositol phosphoceramide  (Golgi)

1256. isa M(IP)2C
   inositol phosphomannosylinositol phosphoceramide D (C24) => inositol phosphomannosylinositol phosphoceramide  (Golgi)

1257. isa M(IP)2C
   inositol phosphomannosylinositol phosphoceramide D (C26) => inositol phosphomannosylinositol phosphoceramide  (Golgi)

1258. IPS phospholipase C
   inositol-P-ceramide A (C24) + H2O <=> 1D-myo-inositol 3-phosphate + ceramide-1 (C24)  (mitochondrion)
   Genes: YALI0D18458g

1259. IPS phospholipase C
   inositol-P-ceramide A (C26) + H2O <=> 1D-myo-inositol 3-phosphate + ceramide-1 (C26)  (mitochondrion)
   Genes: YALI0D18458g

1260. IPS phospholipase C
   inositol-P-ceramide B' (C24) + H2O <=> 1D-myo-inositol 3-phosphate + ceramide-2' (C24)  (mitochondrion)
   Genes: YALI0D18458g

1261. IPS phospholipase C
   inositol-P-ceramide B' (C26) + H2O <=> 1D-myo-inositol 3-phosphate + ceramide-2' (C26)  (mitochondrion)
   Genes: YALI0D18458g

1262. IPS phospholipase C
   inositol-P-ceramide B (C24) + H2O <=> 1D-myo-inositol 3-phosphate + ceramide-2 (C24)  (mitochondrion)
   Genes: YALI0D18458g

1263. IPS phospholipase C
   inositol-P-ceramide B (C26) + H2O <=> 1D-myo-inositol 3-phosphate + ceramide-2 (C26)  (mitochondrion)
   Genes: YALI0D18458g

1264. IPS phospholipase C
   inositol-P-ceramide C (C24) + H2O <=> 1D-myo-inositol 3-phosphate + ceramide-3 (C24)  (mitochondrion)
   Genes: YALI0D18458g

1265. IPS phospholipase C
   inositol-P-ceramide C (C26) + H2O <=> 1D-myo-inositol 3-phosphate + ceramide-3 (C26)  (mitochondrion)
   Genes: YALI0D18458g

1266. IPS phospholipase C
   inositol-P-ceramide D (C24) + H2O <=> 1D-myo-inositol 3-phosphate + ceramide-4 (C24)  (mitochondrion)
   Genes: YALI0D18458g

1267. IPS phospholipase C
   inositol-P-ceramide D (C26) + H2O <=> 1D-myo-inositol 3-phosphate + ceramide-4 (C26)  (mitochondrion)
   Genes: YALI0D18458g

1268. IPS phospholipase C
   mannosylinositol phosphorylceramide D (C26) + H2O <=> mannose-1D-myo-inositol 1-phosphate + ceramide-4 (C26)  (mitochondrion)
   Genes: YALI0D18458g

1269. IPS phospholipase C
   inositol phosphomannosylinositol phosphoceramide D (C26) + H2O <=> mannose-(1D-myo-inositol 1-phosphate)2 + ceramide-4 (C26)  (mitochondrion)
   Genes: YALI0D18458g

1270. IPS phospholipase C
   inositol phosphomannosylinositol phosphoceramide A (C24) + H2O <=> mannose-(1D-myo-inositol 1-phosphate)2 + ceramide-1 (C24)  (mitochondrion)
   Genes: YALI0D18458g

1271. IPS phospholipase C
   mannosylinositol phosphorylceramide A (C24) + H2O <=> mannose-1D-myo-inositol 1-phosphate + ceramide-1 (C24)  (mitochondrion)
   Genes: YALI0D18458g

1272. IPS phospholipase C
   mannosylinositol phosphorylceramide A (C26) + H2O <=> mannose-1D-myo-inositol 1-phosphate + ceramide-1 (C26)  (mitochondrion)
   Genes: YALI0D18458g

1273. IPS phospholipase C
   inositol phosphomannosylinositol phosphoceramide A (C26) + H2O <=> mannose-(1D-myo-inositol 1-phosphate)2 + ceramide-1 (C26)  (mitochondrion)
   Genes: YALI0D18458g

1274. IPS phospholipase C
   inositol phosphomannosylinositol phosphoceramide B' (C24) + H2O <=> mannose-(1D-myo-inositol 1-phosphate)2 + ceramide-2' (C24)  (mitochondrion)
   Genes: YALI0D18458g

1275. IPS phospholipase C
   mannosylinositol phosphorylceramide B' (C24) + H2O <=> mannose-1D-myo-inositol 1-phosphate + ceramide-2' (C24)  (mitochondrion)
   Genes: YALI0D18458g

1276. IPS phospholipase C
   mannosylinositol phosphorylceramide B' (C26) + H2O <=> mannose-1D-myo-inositol 1-phosphate + ceramide-2' (C26)  (mitochondrion)
   Genes: YALI0D18458g

1277. IPS phospholipase C
   inositol phosphomannosylinositol phosphoceramide B' (C26) + H2O <=> mannose-(1D-myo-inositol 1-phosphate)2 + ceramide-2' (C26)  (mitochondrion)
   Genes: YALI0D18458g

1278. IPS phospholipase C
   inositol phosphomannosylinositol phosphoceramide B (C24) + H2O <=> mannose-(1D-myo-inositol 1-phosphate)2 + ceramide-2 (C24)  (mitochondrion)
   Genes: YALI0D18458g

1279. IPS phospholipase C
   mannosylinositol phosphorylceramide B (C24) + H2O <=> mannose-1D-myo-inositol 1-phosphate + ceramide-2 (C24)  (mitochondrion)
   Genes: YALI0D18458g

1280. IPS phospholipase C
   mannosylinositol phosphorylceramide B (C26) + H2O <=> mannose-1D-myo-inositol 1-phosphate + ceramide-2 (C26)  (mitochondrion)
   Genes: YALI0D18458g

1281. IPS phospholipase C
   inositol phosphomannosylinositol phosphoceramide B (C26) + H2O <=> mannose-(1D-myo-inositol 1-phosphate)2 + ceramide-2 (C26)  (mitochondrion)
   Genes: YALI0D18458g

1282. IPS phospholipase C
   inositol phosphomannosylinositol phosphoceramide C (C24) + H2O <=> mannose-(1D-myo-inositol 1-phosphate)2 + ceramide-3 (C24)  (mitochondrion)
   Genes: YALI0D18458g

1283. IPS phospholipase C
   mannosylinositol phosphorylceramide C (C24) + H2O <=> mannose-1D-myo-inositol 1-phosphate + ceramide-3 (C24)  (mitochondrion)
   Genes: YALI0D18458g

1284. IPS phospholipase C
   mannosylinositol phosphorylceramide C (C26) + H2O <=> mannose-1D-myo-inositol 1-phosphate + ceramide-3 (C26)  (mitochondrion)
   Genes: YALI0D18458g

1285. IPS phospholipase C
   inositol phosphomannosylinositol phosphoceramide C (C26) + H2O <=> mannose-(1D-myo-inositol 1-phosphate)2 + ceramide-3 (C26)  (mitochondrion)
   Genes: YALI0D18458g

1286. IPS phospholipase C
   inositol phosphomannosylinositol phosphoceramide D (C24) + H2O <=> mannose-(1D-myo-inositol 1-phosphate)2 + ceramide-4 (C24)  (mitochondrion)
   Genes: YALI0D18458g

1287. IPS phospholipase C
   mannosylinositol phosphorylceramide D (C24) + H2O <=> mannose-1D-myo-inositol 1-phosphate + ceramide-4 (C24)  (mitochondrion)
   Genes: YALI0D18458g

1288. nucleoside diphosphate kinase
   ATP + GDP <=> ADP + GTP  (cytoplasm)
   Genes: YALI0F09229g

1289. acid phosphatase (secreted)
   FMN + H2O <=> phosphate + riboflavin  (extracellular)
   Genes: YALI0C06930g

1290. ATP-citrate lyase
   citrate(3-) + CoA + ATP => acetyl-CoA + oxaloacetate(2-) + ADP + phosphate  (cytoplasm)
   Genes: YALI0E34793g and YALI0D24431g

1291. extracellular tributyrin hydrolysis
   tributyrin <=> dibutyrin + butyrate  (extracellular)
   Genes: YALI0A20350g

1292. extracellular dibutyrin hydrolysis
   dibutyrin <=> monobutyrate + butyrate  (extracellular)
   Genes: YALI0A20350g

1293. extracellular monobutyrate hydrolysis
   monobutyrate <=> butyrate + glycerol  (extracellular)
   Genes: YALI0D1984g and YALI0B09361g

1294. fatty-acid--CoA ligase (butyrate)
   butyrate + ATP + CoA <=> butyryl-CoA + AMP + pyrophosphate  (peroxisome)
   Genes: YALI0D17864g

1295. hydrogen peroxide reductase (thioredoxin)
   hydrogen peroxide + TRX1 => 2 H2O + YLR043C disulphide  (mitochondrion)
   Genes: YALI0F08195g and (YALI0F01496g or YALI0E23540g)

1296. thioredoxin reductase (NADPH)
   H+ + NADPH + YLR043C disulphide => NADP(+) + TRX1  (mitochondrion)
   Genes: YALI0E23540g and (YALI0D27126g or YALI0E18029g) and YALI0F01496g